hsa-miR-3928-3p
Homo sapiens, DIANA-TarBase

Experimentally supported targets (69):
- RAB3GAP1 (RAB3 GTPase activating protein catalytic subunit 1)
- NEXMIF (neurite extension and migration factor)
- SLFN13 (schlafen family member 13)
- REV3L (REV3 like, DNA directed polymerase zeta catalytic subunit)
- TRIP12 (thyroid hormone receptor interactor 12)
- AEN (apoptosis enhancing nuclease)
- CCNK (cyclin K)
- MYO1D (myosin ID)
- BICD2 (BICD cargo adaptor 2)
- ERI2 (ERI1 exoribonuclease family member 2)
- MYO5A (myosin VA)
- TMEM106A (transmembrane protein 106A)
- MKNK2 (MAPK interacting serine/threonine kinase 2)
- PPP1R10 (protein phosphatase 1 regulatory subunit 10)
- CAPZA1 (capping actin protein of muscle Z-line subunit alpha 1)
- CHD9 (chromodomain helicase DNA binding protein 9)
- ERG28 (ergosterol biosynthesis 28 homolog)
- HMBOX1 (homeobox containing 1)
- CBL (Cbl proto-oncogene)
- UBC (ubiquitin C)
- HSP90AB1 (heat shock protein 90 alpha family class B member 1)
- SOCS4 (suppressor of cytokine signaling 4)
- ANKRD17 (ankyrin repeat domain 17)
- IKZF2 (IKAROS family zinc finger 2)
- MCM3AP (minichromosome maintenance complex component 3 associated protein)
- NRBP1 (nuclear receptor binding protein 1)
- DST (dystonin)
- ZSWIM8 (zinc finger SWIM-type containing 8)
- ENTPD1 (ectonucleoside triphosphate diphosphohydrolase 1)
- CLCN3 (Cl-/H+ antiporter 3)
- POLR3D (RNA polymerase III subunit D)
- PLXNB2 (plexin B2)
- LNPEP (leucyl and cystinyl aminopeptidase)
- EHD1 (EH domain containing 1)
- CDK6 (cyclin dependent kinase 6)
- DIP2B (DIP2 acetate--CoA ligase B (putative))
- TSPAN31 (tetraspanin 31)
- RAB39B (RAB39B, member RAS oncogene family)
- ALDH9A1 (aldehyde dehydrogenase 9 family member A1)
- HERPUD1 (homocysteine inducible ER protein with ubiquitin like domain 1)
- XPO7 (exportin 7)
- COG2 (component of oligomeric golgi complex 2)
- LMNB1 (lamin B1)
- IGIP (IgA inducing protein)
- TSPAN14 (tetraspanin 14)
- STK26 (serine/threonine kinase 26)
- CYB561 (cytochrome b561)
- VMA21 (vacuolar ATPase assembly factor VMA21)
- ZNF24 (zinc finger protein 24)
- KCTD12 (potassium channel tetramerization domain containing 12)
- ITSN2 (intersectin 2)
- KMT2D (lysine methyltransferase 2D)
- GGA1 (golgi associated, gamma adaptin ear containing, ARF binding protein 1)
- PHF12 (PHD finger protein 12)
- HNRNPR (heterogeneous nuclear ribonucleoprotein R)
- FARSB (phenylalanyl-tRNA synthetase subunit beta)
- RGS1 (regulator of G protein signaling 1)
- TEX261 (testis expressed 261)
- ACADSB (acyl-CoA dehydrogenase short/branched chain)
- MRPS27 (mitochondrial ribosomal protein S27)
- CSE1L (chromosome segregation 1 like)
- TNFSF9 (TNF superfamily member 9)
- VPS13C (vacuolar protein sorting 13 homolog C)
- TSEN34 (tRNA splicing endonuclease subunit 34)
- SSRP1 (structure specific recognition protein 1)
- SNRNP200 (small nuclear ribonucleoprotein U5 subunit 200)
- NBEAL2 (neurobeachin like 2)
- RNF41 (ring finger protein 41)
- ZMPSTE24 (zinc metallopeptidase STE24)
